Ortholog: spermatogenesis-associated protein 22
KEGG ortholog K22421
Symbol: SPATA22

Diseases:
Premature ovarian failure (H00627)
Spermatogenic failure (H01282)

Functional classification:
KEGG Orthology (KO) > Brite Hierarchies > Protein families: genetic information processing > Chromosome and associated proteins
Chromosome and associated proteins > Eukaryotic type > Meiosis-specific proteins > Others

Genes in model organisms:
Homo sapiens (human): SPATA22
Mus musculus (house mouse): Spata22
Rattus norvegicus (rat): Spata22
Danio rerio (zebrafish): spata22

References:
La Salle S et al. Spata22, a novel vertebrate-specific gene, is required for meiotic progress in mouse germ cells. Biol Reprod 86:45 (2012) doi:10.1095/biolreprod.111.095752
